Kinetic measurements of one enzymatic reaction
Escherichia coli: UDP-glucose---hexose-1-phosphate uridylyltransferase (EC 2.7.7.12).
  forward direction; pH 8.5, 27 °C; Vmax 3.933e-08 mol/s, Km(alpha-D-Galactose 1-phosphate) 0.000303 ± 3.3e-05 M, Vmax 1.083e-07 mol/s, Km(UDP-D-galactose) 0.000121 ± 3.7e-05 M, Keq 0.96

Reaction: UDP-D-galactose + Galactose-1-phosphate uridylyltransferase <-> alpha-D-Galactose 1-phosphate + Enzyme-uridylyl complex (SABIO-RK)